Compound: Braxoron
KEGG compound C14647
Also called: 9alpha-Bromo-11-oxoprogesterone; 9alpha-Bromopregn-4-ene-3,11,20-trione

Properties:
- Formula: C21H27BrO3
- Exact mass: 406.1144
- Mol weight: 407.3413

Cross-references:
- CAS: 2527-11-9
- PubChem: 17395647
- ChEBI: 34585
- NIKKAJI: J7.600G
